Pathway figure: Evaluating the potential of IL-27 as a novel therapeutic agent in HIV-1 infection
Paper: Evaluating the potential of IL-27 as a novel therapeutic agent in HIV-1 infection. Sanjay Swaminathan, et al. Cytokine Growth Factor Rev. ;24(6):10.1016/j.cytogfr.2013.07.001. PMC3851681, F2
Candidate Homo sapiens genes, from OCR of the figure and alias matching: TYK2, STAT5B, MAPK8, JAK3, SPTAN1, STAT6, MAPK3, JAK2, STAT5A, SPTBN1, STAT1, MAPK12, IL27, STAT4, MAPK1, CCL26, JAK1, MAPK10, MAPK13, STAT3, MAPK11, STAT2, MAPK14, MAPK9

Caption: In M-Mac, there is no block to the HIV-1 life cycle and HIV-1 viral DNA is able to integrate into the host genome. Genes encoding spectrin (SPTBA1 and SPTBN1 for example) are normally transcribed and the cells have a normal cytoskeletal structure with actin being anchored to the plasma membrane by spectrin. The actin cytoskeleton may be also important for the HIV-1 viral cycle. In I-Mac, IL-27 leads to TAK1 activation via gp130 and activates the MAP Kinase pathway which in turn down-regulates SPTBN1.As SPTBN1 is a key component of spectrin, the normal cytoskeletal structure close to the plasma membrane is lost as actin is unable to bind to spectrin. The HIV life cycle is halted prior to completion of reverse transcription. In addition IL-27 mediated activation of the JAK/STAT pathway leads to the induction of interferon stimulated genes (ISG) which may also mediate anti-viral properties.
